Automatic matches of the figure's words to Homo sapiens gene names (unchecked): EP300, HIF1AN, PPARA, ANGPTL4, PTEN, EDNRA, EGLN1

Caption: The molecular mechanism of the HIF pathway in high altitude heart disease in children.
Paper: A Study on the Molecular Mechanism of High Altitude Heart Disease in Children. Qu-Zhen Tashi, et al. Pharmgenomics Pers Med. 2022;15:721-731. PMC9316483, F2
Pathway figure: Study on the Molecular Mechanism of High Altitude Heart Disease in Children
